Mir143 (MGI:MGI:2676828)
Organism: Mus musculus
Type: Gene Ontology causal activity model

Annotated activities:
- Mir143 acts causally upstream of or within cellular response to estrogen stimulus [PMID 18791161]
- Mir143 acts causally upstream of or within aorta smooth muscle tissue morphogenesis [PMID 19816508]
- Mir143 acts causally upstream of or within cellular response to tumor necrosis factor [PMID 19188425]
- Mir143 acts causally upstream of or within positive regulation of transcription by RNA polymerase II [PMID 19188425]
- Mir143 acts causally upstream of or within miRNA-mediated gene silencing by inhibition of translation (input Osbpl8) [PMID 21441927]
- Mir143 acts causally upstream of or within positive regulation of adipose tissue development [PMID 19188425]
- Mir143 acts causally upstream of or within cardiac vascular smooth muscle cell differentiation (occurs in aorta) [PMID 19816508]
- Mir143 acts causally upstream of or within negative regulation of phosphatidylinositol 3-kinase/protein kinase B signal transduction [PMID 21441927]
- Mir143 acts causally upstream of or within cellular response to mechanical stimulus [PMID 25959411]
- Mir143 acts causally upstream of or within negative regulation of insulin receptor signaling pathway [PMID 21441927]
- Mir143 acts causally upstream of or within regulation of smooth muscle cell proliferation [PMID 19816508]
- Mir143 acts causally upstream of or within embryo implantation [PMID 18556655]
- Mir143 acts causally upstream of or within regulation of glucose metabolic process [PMID 21441927]
Other statements:
- Mir143 (located in synapse) [PMID 22897173]